MNXR206813: reaction in the MetaNetX namespace

Reaction: diphosphate (MNXM11) [side 1] + R total Coenzyme A (MNXM1563872) [side 1] + AMP (MNXM728294) [side 1] = R total (MNXM1563866) [side 2] + ATP (MNXM3) [side 1] + CoA (MNXM727276) [side 1]
Not balanced or not checked. Transport between compartments.

The same reaction in each source database:
- VMH RTOTALFATPc: ATP [cytosol] + Coenzyme A [cytosol] + R total [extracellular] => AMP [cytosol] + Diphosphate [cytosol] + R total Coenzyme A [cytosol]
